18-oxocortisol
Homo sapiens, Comparative Toxicogenomics Database, MeSH C038135

Interactions in context:
- CYP11B2 protein affects the chemical synthesis of 18-oxocortisol (PMID 15356073)
